Regulon: NssR regulon
Species: Campylobacter jejuni subsp. jejuni NCTC 11168 = ATCC 700819
Database: CollecTF
Regulator gene: Q0PB47, transcriptional regulator

Activated targets (1):
- ctb (Cj0465c), group 3 truncated hemoglobin: site TTAACTTATGTTAA at NC_002163.1:431018-431031, DNA-array expression analysis, EMSA, qRT-PCR [RNA], Visual sequence inspection, PMID 21199674
